RHEA:16385: 4-hydroxybenzoate 1-hydroxylase

Enzyme classification: EC 1.14.13.64, 4-hydroxybenzoate 1-hydroxylase
Equation: 4-hydroxybenzoate + NADPH + O2 + 2 H(+) = hydroquinone + CO2 + NADP(+) + H2O
Left side:
- 4-hydroxybenzoate: CHEBI:17879; formula C7H5O3, charge -1; SMILES O=C([O-])c1ccc(O)cc1
- NADPH [NADPH(4−)]: CHEBI:57783; formula C21H26N7O17P3, charge -4; SMILES NC(=O)C1=CN([C@@H]2O[C@H](COP(=O)([O-])OP(=O)([O-])OC[C@H]3O[C@@H](n4cnc5c(N)ncnc54)[C@H](OP(=O)([O-])[O-])[C@@H]3O)[C@@H](O)[C@H]2O)C=CC1
- O2 [dioxygen]: CHEBI:15379; formula O2, charge 0; SMILES O=O
- 2 x H(+) [hydron]: CHEBI:15378; formula H, charge 1; SMILES [H+]
Right side:
- hydroquinone: CHEBI:17594; formula C6H6O2, charge 0; SMILES Oc1ccc(O)cc1
- CO2 [carbon dioxide]: CHEBI:16526; formula CO2, charge 0; SMILES O=C=O
- NADP(+) [NADP(3−)]: CHEBI:58349; formula C21H25N7O17P3, charge -3; SMILES NC(=O)c1ccc[n+]([C@@H]2O[C@H](COP(=O)([O-])OP(=O)([O-])OC[C@H]3O[C@@H](n4cnc5c(N)ncnc54)[C@H](OP(=O)([O-])[O-])[C@@H]3O)[C@@H](O)[C@H]2O)c1
- H2O [water]: CHEBI:15377; formula H2O, charge 0; SMILES O
Reaction SMILES (left to right): O=C([O-])C1=CC=C(O)C=C1.NC(=O)C1=CN([C@@H]2O[C@H](COP(=O)([O-])OP(=O)([O-])OC[C@H]3O[C@@H](N4C=NC5=C4N=CN=C5N)[C@H](OP(=O)([O-])[O-])[C@@H]3O)[C@@H](O)[C@H]2O)C=CC1.O=O.[H+].[H+]>>OC1=CC=C(O)C=C1.O=C=O.NC(=O)C1=CC=C[N+]([C@@H]2O[C@H](COP(=O)([O-])OP(=O)([O-])OC[C@H]3O[C@@H](N4C=NC5=C4N=CN=C5N)[C@H](OP(=O)([O-])[O-])[C@@H]3O)[C@@H](O)[C@H]2O)=C1.[H]O[H]
Status: approved, chemically balanced.
Cross-references: MetaCyc 1.14.13.64-RXN; KEGG R01299

Literature: PMID:7926672
